Text mining of the figure suggests these Homo sapiens genes: MIR214, MIR206, RUNX2, ALPP, ATHS, SLPI, CCL27, ATRNL1, PDLIM3, NAT10, ASRGL1, BGLAP

Caption: Schematic represnation of miR-24 and miR-206 function by EphrinA2 pathway on OTM; Runx2: Runt-related transcription factor 2; ALP: Alkaline phosphatase; OCN: Osteocalcin
Paper: Regulation of Osteoblast Differentiation by miR-214 and miR-206 Through EphrinA2 Signaling: Emerging Therapeutic Insights in Orthodontic Tooth Movement. Hossein Salehivaziri, et al. Int J Mol Cell Med. 2025;14(4). PMC13092831, F1
Pathway figure: Osteoblast Differentiation by miR-214 and miR-206 Through EphrinA2 Signaling: Emerging Therapeutic Insights in Orthodontic Tooth Movement
